Type: synthetic organic

Targets:
serine protease 1 (inhibitor, inhibition; pKi 8.1; bovine; PMID 12930148)
tryptase alpha/beta 1 [TPSAB1] (inhibitor, inhibition; pKi 8.0; human; PMID 12930148)

Ligand: RWJ-56423